notch
Organism: Homo sapiens
Source: Surfaceome, functional category of intercellular communication
Parent category: receptor

Members (4):
1. NOTCH1, NOTCH2, NOTCH3, NOTCH4